Reaction: phosphatidylcholine acylhydrolase
KEGG reaction R01309

Equation
Phosphatidylcholine + 2 H2O <=> sn-Glycero-3-phosphocholine + 2 Fatty acid

Compounds
- H2O (C00001, H2O)
- Phosphatidylcholine (C00157, C10H18NO8PR2)
- Fatty acid (C00162, CHO2R)
- sn-Glycero-3-phosphocholine (C00670, C8H21NO6P)

Substrate-product pairs
- Phosphatidylcholine / Fatty acid (RC00020)
- Phosphatidylcholine / Fatty acid (RC00094)
- Phosphatidylcholine / sn-Glycero-3-phosphocholine (RC00495)

Enzymes
- lysophospholipase (EC 3.1.1.5)

Comment
- two-step reaction (see R01315+R02746 or R01316+R02747)
